Protein: RCC2 (regulator of chromosome condensation 2)
Species: Homo sapiens
Database: PhosphoSitePlus regulatory sites
Protein type: GEF; GEF, misc.; Nucleolus
UniProt: Q9P258

Modified sites with a known effect (1):
- K293 monomethylation: LGHNSDGkFIARAQR | domain RCC1 | function: molecular association, regulation | protein binding: L3MBTL iso4 (induced) | PMID 23583077
